Glycine biosynthesis in Shewanella frigidimarina (strain NCIMB 400)

Class: Amino-acid biosynthesis

Sub-pathway: glycine from L-serine
Step 1 of 1: Serine hydroxymethyltransferase, gene glyA (Sfri_1033), UniProt Q086C9, EC 2.1.2.1
  (6R)-5,10-methylene-5,6,7,8-tetrahydrofolate + glycine + H2O = (6S)-5,6,7,8-tetrahydrofolate + L-serine [RHEA:15481]
  Cofactors: pyridoxal 5'-phosphate
  Location: Cytoplasm
  Function: Catalyzes the reversible interconversion of serine and glycine with tetrahydrofolate (THF) serving as the one-carbon carrier. This reaction serves as the major source of one-carbon groups required for the biosynthesis of purines, thymidylate, methionine, and other important biomolecules. Also exhibits THF-independent aldolase activity toward beta-hydroxyamino acids, producing glycine and aldehydes, via a retro-aldol mechanism.
  Evidence for the pathway: by sequence model
